Organism: Homo sapiens
Source: CancerGeneCensus, chr band

Members (4):
1. ATP2B3, FLNA, MTCP1, RPL10

Category: Xq28